# NADP-dependent alcohol dehydrogenase 6 (ADH6, YMR318C, UniProt Q04894); also called NADP-dependent alcohol dehydrogenase VI, ScADHVI

Organism: Saccharomyces cerevisiae S288C
EC: 1.1.1.2, 1.6.-.-
General function: Involved in zinc ion binding
Specific function: NADP-dependent alcohol dehydrogenase with a broad substrate specificity

## Reactions
L-Threonine + NAD => hydron + NADH + L-2-amino-3-oxobutanoic acid
Glycerol + NADP <=> Glyceraldehyde + NADPH + hydron
Phenylacetaldehyde + hydron + NADH => 2-phenylethanol + NAD
4-Hydroxyphenylacetaldehyde + NADH + hydron => NAD + Tyrosol
Indoleacetaldehyde + NADH + hydron => NAD + tryptophol
2-Methylbutanal + NADPH + hydron => NADP + 2-methylbutan-1-ol
Phenylacetaldehyde + NADPH + hydron => NADP + 2-phenylethanol
3-methylbutanal + NADPH + hydron => NADP + isoamylol
isobutyraldehyde + NADPH + hydron => NADP + isobutanol

## Pathways
Ethanol fermentation (PW002448); Glycerol metabolism (PW002407); Isoleucine degradation (PW002491); Leucine Degradation (PW002490); Phenylalanine metabolism (PW002437); Glycerolipid metabolism (ec00561); Glycolysis / Gluconeogenesis (ec00010); Phenylalanine metabolism (ec00360); Pyruvate metabolism (ec00620); Tryptophan metabolism (ec00380)

## Metabolites
Acetaldehyde; NAD; Phenylacetaldehyde; NADH; L-Threonine; Glycerol; Indoleacetaldehyde; NADPH; NADP; isobutyraldehyde; 2-Methylbutanal; 3-methylbutanal; 2-methylbutan-1-ol; isoamylol; isobutanol; tryptophol; L-2-amino-3-oxobutanoic acid; hydron; Ethanol; 2-phenylethanol; Tyrosol; Glyceraldehyde; 4-Hydroxyphenylacetaldehyde

## Gene Ontology
Function: catalytic activity; binding; ion binding; cation binding; metal ion binding; transition metal ion binding; oxidoreductase activity; zinc ion binding
Process: metabolic process; oxidation reduction

## References
PMID 9169872, PMID 12554944, PMID 14562106, PMID 15665377, PMID 18407956